One lipid class (a kind of 1-O-(alk-1-enyl)-2-acyl-glycero-3-phosphoinositol), from SwissLipids.
SMILES: O[C@H]1[C@H](O)[C@@H](O)[C@H](OP([O-])(=O)OC[C@@H](COC=C/[*])OC([*])=O)[C@H](O)[C@@H]1O

Name of this entry: 1-O-(alk-1Z-enyl)-2-acyl-sn-glycero-3-phospho-1D-myo-inositol.